Pentose phosphate pathway in Pseudomonas putida (strain ATCC 700007 / DSM 6899 / JCM 31910 / BCRC 17059 / LMG 24140 / F1)

Class: Carbohydrate degradation

Sub-pathway: D-ribose 5-phosphate from D-ribulose 5-phosphate (non-oxidative stage)
Step 1 of 1: Ribose-5-phosphate isomerase A, gene rpiA (Pput_5057), UniProt A5WAL5, EC 5.3.1.6
  aldehydo-D-ribose 5-phosphate = D-ribulose 5-phosphate [RHEA:14657]
  Function: Catalyzes the reversible conversion of ribose-5-phosphate to ribulose 5-phosphate.
  Evidence for the pathway: by sequence model
